Regulon: HssR regulon
Species: Staphylococcus capitis SK14
Database: RegPrecise 3
Biological process: Heme efflux
Effector: HssS, sensor histidine kinase (heme)
Regulator family: OmpR
Regulator locus tag: STACA0001_1123
Regulog: HssR - Staphylococcaceae
Regulator type: Transcription factor
Regulation mode: activator
Size: 2 genes in 1 operons
Method: comparative genomics reconstruction; positions are relative to the first gene's start codon

Regulated operons:
- hrtB-hrtA. Site: GTTCATATT-(2)-GTTCACATT at -64 (score 9.7). Genes: hrtB (STACA0001_1124): heme ABC transporter, permease protein; hrtA (STACA0001_1125): heme ABC transporter, ATP-binding protein.
